bromodichloromethane
Rattus norvegicus, Comparative Toxicogenomics Database, MeSH C025191

Bromodichloromethane results in increased expression of protein:
- Cyp1a2, Cyp2b1, Cyp2e1 (PMID 11295256)
- Pcna (PMID 8717228)

Bromodichloromethane results in decreased expression of mRNA:
- Cdh1, Jun, Myc (PMID 24001804)

Bromodichloromethane results in decreased expression of protein:
- Cyp1a2, Cyp2b1 (PMID 11295256)
- Cdh1 (PMID 24001804)

Bromodichloromethane results in increased expression of mRNA:
- Ccnd1, Myc (PMID 24001804)

Bromodichloromethane results in increased methylation of gene:
- Cdh1 (PMID 24001804)

Bromodichloromethane results in decreased secretion of protein:
- Lhb (PMID 14657523)

Interactions in context:
- CYP1A2 protein affects the metabolism of bromodichloromethane (PMID 12062927)
- CYP1A2 protein results in increased metabolism of bromodichloromethane (PMID 11295256, 12076521)
- isosafrole inhibits the reaction [CYP1A2 protein affects the metabolism of bromodichloromethane] (PMID 12062927)
- Tetrachlorodibenzodioxin promotes the reaction [CYP1A2 protein affects the metabolism of bromodichloromethane] (PMID 12062927)
- CYP2B1 protein results in increased metabolism of bromodichloromethane (PMID 11295256, 12076521)
- CYP2B2 protein results in increased metabolism of bromodichloromethane (PMID 12076521)
- CYP2E1 protein results in increased metabolism of and results in increased activity of bromodichloromethane (PMID 9458004)
- CYP2E1 protein results in increased metabolism of bromodichloromethane (PMID 11295256, 12076521)
- GSTT1 protein affects the metabolism of [bromodichloromethane co-treated with Glutathione] (PMID 14998683)
- GSTT1 protein results in increased metabolism of bromodichloromethane (PMID 12588193)

Effects on cell and tissue processes:
- bromodichloromethane results in increased apoptotic chromosome condensation, in Kidney Cortex, Kidney Tubules, Proximal (PMID 28321044)
- bromodichloromethane results in increased DNA hypermethylation, in Colon (PMID 24001804)
- bromodichloromethane affects positive regulation of cell population proliferation, in Colon (PMID 24001804)
- bromodichloromethane affects positive regulation of cell population proliferation, in Kidney (PMID 24001804)
- bromodichloromethane results in increased tissue regeneration, in Kidney Cortex, Kidney Tubules, Proximal (PMID 28321044)
